MNXR112884: 9,10-dihydroxystearate,NADPH:oxygen oxidoreductase (18-hydroxylating)

Reaction: 2 H(+) (MNXM1) + 9,10-dihydroxyoctadecanoate (MNXM729056) + O2 (MNXM735438) + NADPH (MNXM738702) = NADP(+) (MNXM5) + 9,10,18-trihydroxyoctadecanoic acid (MNXM6981) + H2O (WATER)
Mass and charge balanced.
Compounds:
- H(+) (MNXM1; mnx:PROTON), H, charge 1, SMILES [H+]
- 9,10-dihydroxyoctadecanoate (MNXM729056; chebi:85197), C18H35O4, charge -1, SMILES CCCCCCCCC(O)C(O)CCCCCCCC(=O)[O-]
- O2 (MNXM735438; chebi:15379), O2, charge 0, SMILES O=O
- NADPH (MNXM738702; chebi:57783), C21H26N7O17P3, charge -4, SMILES NC(=O)C1=CN([C@@H]2O[C@H](COP(=O)([O-])OP(=O)([O-])OC[C@H]3O[C@@H](N4C=NC5=C4N=CN=C5N)[C@H](OP(=O)([O-])[O-])[C@@H]3O)[C@@H](O)[C@H]2O)C=CC1
- NADP(+) (MNXM5; chebi:58349), C21H25N7O17P3, charge -3, SMILES NC(=O)C1=CC=C[N+]([C@@H]2O[C@H](COP(=O)([O-])OP(=O)([O-])OC[C@H]3O[C@@H](N4C=NC5=C4N=CN=C5N)[C@H](OP(=O)([O-])[O-])[C@@H]3O)[C@@H](O)[C@H]2O)=C1
- 9,10,18-trihydroxyoctadecanoic acid (MNXM6981; chebi:133325), C18H36O5, charge 0, SMILES O=C(O)CCCCCCCC(O)C(O)CCCCCCCCO
- H2O (WATER; mnx:WATER), H2O, charge 0, SMILES [H]O[H]
EC numbers: 1.14.-.-

The same reaction in each source database:
- KEGG R09461 (9,10-dihydroxystearate,NADPH:oxygen oxidoreductase (18-hydroxylating)): 9,10-Dihydroxystearate + NADPH + Oxygen + H+ <=> 9,10,18-Trihydroxystearate + NADP+ + H2O
- ModelSEED rxn16299 (9,10-dihydroxystearate,NADPH:oxygen oxidoreductase (18-hydroxylating); R09461): NADPH + O2 + H+ + 9,10-Dihydroxystearate = H2O + NADP + 9,10,18-Trihydroxystearate
